Equation: D-mannitol 1-phosphate + NAD(+) = beta-D-fructose 6-phosphate + NADH + H(+)
Left side:
- D-mannitol 1-phosphate [D-mannitol 1-phosphate(2−)]: CHEBI:61381; formula C6H13O9P, charge -2; SMILES O=P([O-])([O-])OC[C@@H](O)[C@@H](O)[C@H](O)[C@H](O)CO
- NAD(+) [NAD(1−)]: CHEBI:57540; formula C21H26N7O14P2, charge -1; SMILES NC(=O)c1ccc[n+]([C@@H]2O[C@H](COP(=O)([O-])OP(=O)([O-])OC[C@H]3O[C@@H](n4cnc5c(N)ncnc54)[C@H](O)[C@@H]3O)[C@@H](O)[C@H]2O)c1
Right side:
- beta-D-fructose 6-phosphate [β-D-fructofuranose 6-phosphate(2−)]: CHEBI:57634; formula C6H11O9P, charge -2; SMILES O=P([O-])([O-])OC[C@H]1O[C@](O)(CO)[C@@H](O)[C@@H]1O
- NADH [NADH(2−)]: CHEBI:57945; formula C21H27N7O14P2, charge -2; SMILES NC(=O)C1=CN([C@@H]2O[C@H](COP(=O)([O-])OP(=O)([O-])OC[C@H]3O[C@@H](n4cnc5c(N)ncnc54)[C@H](O)[C@@H]3O)[C@@H](O)[C@H]2O)C=CC1
- H(+) [hydron]: CHEBI:15378; formula H, charge 1; SMILES [H+]
Reaction SMILES (left to right): O=P([O-])([O-])OC[C@@H](O)[C@@H](O)[C@H](O)[C@H](O)CO.NC(=O)C1=CC=C[N+]([C@@H]2O[C@H](COP(=O)([O-])OP(=O)([O-])OC[C@H]3O[C@@H](N4C=NC5=C4N=CN=C5N)[C@H](O)[C@@H]3O)[C@@H](O)[C@H]2O)=C1>>O=P([O-])([O-])OC[C@H]1O[C@](O)(CO)[C@@H](O)[C@@H]1O.NC(=O)C1=CN([C@@H]2O[C@H](COP(=O)([O-])OP(=O)([O-])OC[C@H]3O[C@@H](N4C=NC5=C4N=CN=C5N)[C@H](O)[C@@H]3O)[C@@H](O)[C@H]2O)C=CC1.[H+]
Status: approved, chemically balanced.

Enzymes curated in Swiss-Prot (160 proteins, 160 organisms):
- Aspergillus fumigatus (strain ATCC MYA-4609 / CBS 101355 / FGSC A1100 / Af293) (Neosartorya fumigata): mpdA (Q4X1A4; experimental; PMID:18452897, PMID:18983992)
- Aspergillus niger: mpdA (Q8NJJ1; experimental; PMID:7030216)
- Escherichia coli (strain K12): mtlD (P09424; physiological direction left-to-right; experimental; PMID:6384188)
- Actinobacillus pleuropneumoniae serotype 3 (strain JL03): mtlD (B0BRV5; by sequence model)
- Actinobacillus pleuropneumoniae serotype 5b (strain L20): mtlD (A3N2S7; by sequence model)
- Actinobacillus pleuropneumoniae serotype 7 (strain AP76): mtlD (B3H2M6; by sequence model)
- Aeromonas salmonicida (strain A449): mtlD (A4SS45; by sequence model)
- Aliivibrio fischeri (strain ATCC 700601 / ES114) (Vibrio fischeri): yggP (Q5E1G4; curator inference; PMID:28446608)
- Aliivibrio salmonicida (strain LFI1238) (Vibrio salmonicida (strain LFI1238)): mtlD (B6EN80; by sequence model)
- Alternaria alternata (Alternaria rot fungus) (Torula alternata): (Q6UQ76)
- Anoxybacillus flavithermus (strain DSM 21510 / WK1): mtlD (B7GJR4; by sequence model)
- Arthrobacter sp. (strain FB24): mtlD (A0K258; by sequence model)
- Aspergillus clavatus (strain ATCC 1007 / CBS 513.65 / DSM 816 / NCTC 3887 / NRRL 1 / QM 1276 / 107): mpdA (A1C6B4)
- Aspergillus fischeri (strain ATCC 1020 / DSM 3700 / CBS 544.65 / FGSC A1164 / JCM 1740 / NRRL 181 / WB 181) (Neosartorya fischeri): mpdA (A1DGY9)
- Aspergillus fumigatus (strain CBS 144.89 / FGSC A1163 / CEA10) (Neosartorya fumigata): mpdA (B0XS99)
- Aspergillus nidulans (strain FGSC A4 / ATCC 38163 / CBS 112.46 / NRRL 194 / M139) (Emericella nidulans): mpdA (Q5B0F5)
- Aspergillus niger (strain ATCC MYA-4892 / CBS 513.88 / FGSC A1513): mpdA (A2QD49)
- Aspergillus oryzae (strain ATCC 42149 / RIB 40) (Yellow koji mold): mpdA (Q2U059)
- Aspergillus terreus (strain NIH 2624 / FGSC A1156): mpdA (Q0CXS6)
- Aureobasidium melanogenum (Aureobasidium pullulans var. melanogenum): (A0A223HDH4; by similarity)
- Bacillus licheniformis (strain ATCC 14580 / DSM 13 / JCM 2505 / CCUG 7422 / NBRC 12200 / NCIMB 9375 / NCTC 10341 / NRRL NRS-1264 / Gibson 46): mtlD (Q65NA1; by sequence model)
- Bacillus pumilus (strain SAFR-032): mtlD (A8F9Z9; by sequence model)
- Bacillus subtilis (strain 168): mtlD (P42957)
- Bacillus velezensis (strain DSM 23117 / BGSC 10A6 / LMG 26770 / FZB42) (Bacillus amyloliquefaciens subsp. plantarum): mtlD (A7Z1E8; by sequence model)
- Brevibacillus brevis (strain 47 / JCM 6285 / NBRC 100599): mtlD (C0Z8I6; by sequence model)
- Buchnera aphidicola subsp. Acyrthosiphon pisum (strain 5A): mtlD (B8D8D5; by sequence model)
- Buchnera aphidicola subsp. Acyrthosiphon pisum (strain APS) (Acyrthosiphon pisum symbiotic bacterium): mtlD (P57634)
- Buchnera aphidicola subsp. Acyrthosiphon pisum (strain Tuc7): mtlD (B8D892; by sequence model)
- Buchnera aphidicola subsp. Baizongia pistaciae (strain Bp): mtlD (Q89A37; by sequence model)
- Buchnera aphidicola subsp. Schizaphis graminum (strain Sg): mtlD (Q8K912; by sequence model)
- Caldanaerobacter subterraneus subsp. tengcongensis (strain DSM 15242 / JCM 11007 / NBRC 100824 / MB4) (Thermoanaerobacter tengcongensis): mtlD (Q8RCS0; by sequence model)
- Chaetomium globosum (strain ATCC 6205 / CBS 148.51 / DSM 1962 / NBRC 6347 / NRRL 1970) (Soil fungus): CHGG_04059 (Q2H2D7)
- Clostridium acetobutylicum (strain ATCC 824 / DSM 792 / JCM 1419 / IAM 19013 / LMG 5710 / NBRC 13948 / NRRL B-527 / VKM B-1787 / 2291 / W): mtlD (O65992)
- Coccidioides immitis (strain RS) (Valley fever fungus): CIMG_07907 (Q1DP56)
- Cronobacter sakazakii (strain ATCC BAA-894) (Enterobacter sakazakii): mtlD (A7MNE5; by sequence model)
- Enterococcus faecalis (strain ATCC 700802 / V583): mtlD (P27543)
- Erwinia tasmaniensis (strain DSM 17950 / CFBP 7177 / CIP 109463 / NCPPB 4357 / Et1/99): mtlD (B2VCH7; by sequence model)
- Escherichia coli (strain 55989 / EAEC): mtlD (B7L723; by sequence model)
- Escherichia coli (strain ATCC 8739 / DSM 1576 / NBRC 3972 / NCIMB 8545 / WDCM 00012 / Crooks): mtlD (B1IZJ2; by sequence model)
- Escherichia coli (strain K12 / DH10B): mtlD (B1X8L4; by sequence model)
- Escherichia coli (strain K12 / MC4100 / BW2952): mtlD (C4ZXJ1; by sequence model)
- Escherichia coli (strain SE11): mtlD (B6I3H6; by sequence model)
- Escherichia coli (strain SMS-3-5 / SECEC): mtlD (B1LK35; by sequence model)
- Escherichia coli O127:H6 (strain E2348/69 / EPEC): mtlD (B7ULF5; by sequence model)
- Escherichia coli O139:H28 (strain E24377A / ETEC): mtlD (A7ZTE9; by sequence model)
- Escherichia coli O157:H7: mtlD (Q8XDG9; by sequence model)
- Escherichia coli O157:H7 (strain EC4115 / EHEC): mtlD (B5YW99; by sequence model)
- Escherichia coli O17:K52:H18 (strain UMN026 / ExPEC): mtlD (B7NEQ1; by sequence model)
- Escherichia coli O45:K1 (strain S88 / ExPEC): mtlD (B7MFG0; by sequence model)
- Escherichia coli O6:H1 (strain CFT073 / ATCC 700928 / UPEC): mtlD (Q8FCB7; by sequence model)
- Escherichia coli O7:K1 (strain IAI39 / ExPEC): mtlD (B7NPA3; by sequence model)
- Escherichia coli O8 (strain IAI1): mtlD (B7M3M7; by sequence model)
- Escherichia coli O81 (strain ED1a): mtlD (B7N242; by sequence model)
- Escherichia coli O9:H4 (strain HS): mtlD (A8A660; by sequence model)
- Exiguobacterium artemiae (strain DSM 17290 / CCUG 55495 / CIP 109462 / JCM 13490 / 255-15) (Exiguobacterium sibiricum): mtlD (B1YHJ8; by sequence model)
- Exiguobacterium sp. (strain ATCC BAA-1283 / AT1b): mtlD (C4L274; by sequence model)
- Geobacillus kaustophilus (strain HTA426): mtlD (Q5KYK6; by sequence model)
- Geobacillus stearothermophilus (Bacillus stearothermophilus): mtlD (Q45421)
- Geobacillus thermodenitrificans (strain NG80-2): mtlD (A4IPF0; by sequence model)
- Halalkalibacterium halodurans (strain ATCC BAA-125 / DSM 18197 / FERM 7344 / JCM 9153 / C-125) (Bacillus halodurans): mtlD (Q9K681; by sequence model)
- Histoplasma mississippiense (Darling's disease fungus): HCAG_08720 (A6RGF3)
- Klebsiella pneumoniae: mtlD (Q9XBM6)
- Klebsiella pneumoniae subsp. pneumoniae (strain ATCC 700721 / MGH 78578): mtlD (A6TFJ4; by sequence model)
- Klebsiella variicola (strain 342) (Klebsiella pneumoniae): mtlD (B5XMV6; by sequence model)
- Lacticaseibacillus casei (strain BL23) (Lactobacillus casei): mtlD (B3WBT3; by sequence model)
- Lacticaseibacillus paracasei (strain ATCC 334 / BCRC 17002 / CCUG 31169 / CIP 107868 / KCTC 3260 / NRRL B-441) (Lactobacillus paracasei): mtlD (Q033M9; by sequence model)
- Lactiplantibacillus plantarum (strain ATCC BAA-793 / NCIMB 8826 / WCFS1) (Lactobacillus plantarum): mtlD (Q88ZS1; by sequence model)
- Lactococcus lactis subsp. cremoris (strain MG1363): mtlD (A2RH97; by sequence model)
- Lactococcus lactis subsp. cremoris (strain SK11): mtlD (Q033G3; by sequence model)
- Lactococcus lactis subsp. lactis (strain IL1403) (Streptococcus lactis): mtlD (Q9CJH1; by sequence model)
- Leifsonia xyli subsp. xyli (strain CTCB07): mtlD (Q6AHH7; by sequence model)
- Ligilactobacillus salivarius (strain UCC118) (Lactobacillus salivarius): mtlD (Q1WRQ9; by sequence model)
- Mannheimia succiniciproducens (strain KCTC 0769BP / MBEL55E): mtlD (Q65VJ3; by sequence model)
- Mycoplasma mycoides subsp. mycoides SC (strain CCUG 32753 / NCTC 10114 / PG1): mtlD (P55800)
- Mycoplasmoides pneumoniae (strain ATCC 29342 / M129 / Subtype 1) (Mycoplasma pneumoniae): mtlD (P78008)
- Mycoplasmopsis pulmonis (strain UAB CTIP) (Mycoplasma pulmonis): mtlD (Q98PH2; by sequence model)
- Neurospora crassa (strain ATCC 24698 / 74-OR23-1A / CBS 708.71 / DSM 1257 / FGSC 987): NCU07318 (Q7SA44)
- Oceanobacillus iheyensis (strain DSM 14371 / CIP 107618 / JCM 11309 / KCTC 3954 / HTE831): mtlD (Q8EN87; by sequence model)
- Paenarthrobacter aurescens (strain TC1): mtlD (A1RBC4; by sequence model)
- Paracoccidioides brasiliensis: (Q874B3)
- Parastagonospora nodorum (strain SN15 / ATCC MYA-4574 / FGSC 10173) (Glume blotch fungus) (Phaeosphaeria nodorum): mpd1 (Q0U6E8)
- Pasteurella multocida (strain Pm70): mtlD (Q9CLY7; by sequence model)
- Pectobacterium atrosepticum (strain SCRI 1043 / ATCC BAA-672) (Erwinia carotovora subsp. atroseptica): mtlD (Q6DB14; by sequence model)
- Pectobacterium carotovorum subsp. carotovorum (strain PC1): mtlD (C6DII4; by sequence model)
- Penicillium rubens (strain ATCC 28089 / DSM 1075 / NRRL 1951 / Wisconsin 54-1255) (Penicillium chrysogenum): Pc22g20800 (B6HRL5)
- Photobacterium profundum (strain SS9): mtlD (Q6LKE5; by sequence model)
- Podospora anserina (strain S / ATCC MYA-4624 / DSM 980 / FGSC 10383) (Pleurage anserina): Pa_6_10260 (B2AND4)
- Pseudarthrobacter chlorophenolicus (strain ATCC 700700 / DSM 12829 / CIP 107037 / JCM 12360 / KCTC 9906 / NCIMB 13794 / A6) (Arthrobacter chlorophenolicus): mtlD (B8H7T9; by sequence model)
- Psychromonas ingrahamii (strain DSM 17664 / CCUG 51855 / 37): mtlD (A1SR48; by sequence model)
- Pyrenophora tritici-repentis (strain Pt-1C-BFP) (Wheat tan spot fungus) (Drechslera tritici-repentis): PTRG_11154 (B2WME4)
- Pyricularia oryzae (strain 70-15 / ATCC MYA-4617 / FGSC 8958) (Rice blast fungus) (Magnaporthe oryzae): MGG_10503 (P0CT14)
- Pyricularia oryzae (strain Y34) (Rice blast fungus) (Magnaporthe oryzae): OOU_Y34scaffold00406g8 (L7IBL2)
- Salmonella agona (strain SL483): mtlD (B5EX99; by sequence model)
- Salmonella dublin (strain CT_02021853): mtlD (B5FLG3; by sequence model)
- Salmonella enteritidis PT4 (strain P125109): mtlD (B5R5B9; by sequence model)
- Salmonella gallinarum (strain 287/91 / NCTC 13346): mtlD (B5RGJ1; by sequence model)
- Salmonella heidelberg (strain SL476): mtlD (B4T977; by sequence model)
- Salmonella newport (strain SL254): mtlD (B4SX95; by sequence model)
- Salmonella paratyphi A (strain AKU_12601): mtlD (B5BHX1; by sequence model)
- Salmonella paratyphi A (strain ATCC 9150 / SARB42): mtlD (Q5PLR3; by sequence model)
- Salmonella paratyphi B (strain ATCC BAA-1250 / SPB7): mtlD (A9MVI4; by sequence model)
- Salmonella schwarzengrund (strain CVM19633): mtlD (B4TZT8; by sequence model)
- Salmonella typhi: mtlD (Q8Z2E0; by sequence model)
- Salmonella typhimurium (strain LT2 / SGSC1412 / ATCC 700720): mtlD (Q8ZL67; by sequence model)
- Sclerotinia sclerotiorum (strain ATCC 18683 / 1980 / Ss-1) (White mold) (Whetzelinia sclerotiorum): SS1G_14022 (A7F8U1)
- Serratia proteamaculans (strain 568): mtlD (A8G7U3; by sequence model)
- Shigella boydii serotype 18 (strain CDC 3083-94 / BS512): mtlD (B2U5B1; by sequence model)
- Shigella boydii serotype 4 (strain Sb227): mtlD (Q31V29; by sequence model)
- Shigella flexneri: mtlD (Q83PQ0; by sequence model)
- Shigella sonnei (strain Ss046): mtlD (Q3YVW2; by sequence model)
- Shouchella clausii (strain KSM-K16) (Alkalihalobacillus clausii): mtlD (Q5WDV0; by sequence model)
- Sodalis glossinidius (strain morsitans): mtlD (Q2NX35; by sequence model)
- Staphylococcus aureus (strain COL): mtlD (Q9RL68; by sequence model)
- Staphylococcus aureus (strain JH1): mtlD (A6U3N9; by sequence model)
- Staphylococcus aureus (strain JH9): mtlD (A5IUU9; by sequence model)
- Staphylococcus aureus (strain MRSA252): mtlD (Q6GER8; by sequence model)
- Staphylococcus aureus (strain MSSA476): mtlD (Q6G7F3; by sequence model)
- Staphylococcus aureus (strain MW2): mtlD (P63956; by sequence model)
- Staphylococcus aureus (strain Mu3 / ATCC 700698): mtlD (A7X522; by sequence model)
- Staphylococcus aureus (strain Mu50 / ATCC 700699): mtlD (P63955; by sequence model)
- Staphylococcus aureus (strain N315): mtlD (P99140; by sequence model)
- Staphylococcus aureus (strain NCTC 8325 / PS 47): mtlD (Q2FW96; by sequence model)
- Staphylococcus aureus (strain Newman): mtlD (A6QJ00; by sequence model)
- Staphylococcus aureus (strain USA300 / TCH1516): mtlD (A8YYC5; by sequence model)
- Staphylococcus aureus (strain USA300): mtlD (Q2FEX4; by sequence model)
- Staphylococcus aureus (strain bovine RF122 / ET3-1): mtlD (Q2YYE8; by sequence model)
- Staphylococcus carnosus (strain TM300): mtlD (B9DM96; by sequence model)
- Staphylococcus haemolyticus (strain JCSC1435): mtlD (Q4L9Y4; by sequence model)
- Staphylococcus saprophyticus subsp. saprophyticus (strain ATCC 15305 / DSM 20229 / NCIMB 8711 / NCTC 7292 / S-41): mtlD (Q49ZA6; by sequence model)
- Streptococcus mutans serotype c (strain ATCC 700610 / UA159): mtlD (Q02418)
- Streptococcus pneumoniae (strain 70585): mtlD (C1C5D6; by sequence model)
- Streptococcus pneumoniae (strain ATCC 700669 / Spain 23F-1): mtlD (B8ZLG6; by sequence model)
- Streptococcus pneumoniae (strain ATCC BAA-255 / R6): mtlD (Q8DR31; by sequence model)
- Streptococcus pneumoniae (strain CGSP14): mtlD (B2ILU3; by sequence model)
- Streptococcus pneumoniae (strain Hungary19A-6): mtlD (B1I9J3; by sequence model)
- Streptococcus pneumoniae (strain JJA): mtlD (C1CCG5; by sequence model)
- Streptococcus pneumoniae serotype 19F (strain G54): mtlD (B5E7E0; by sequence model)
- Streptococcus pneumoniae serotype 2 (strain D39 / NCTC 7466): mtlD (Q04M75; by sequence model)
- Streptococcus pneumoniae serotype 4 (strain ATCC BAA-334 / TIGR4): mtlD (Q97SH1; by sequence model)
- Talaromyces marneffei (strain ATCC 18224 / CBS 334.59 / QM 7333) (Penicillium marneffei): PMAA_048060 (B6QP49)
- Thermoanaerobacter pseudethanolicus (strain ATCC 33223 / 39E) (Clostridium thermohydrosulfuricum): mtlD (B0KCW3; by sequence model)
- Thermoanaerobacter sp. (strain X514): mtlD (B0K280; by sequence model)
- Tolumonas auensis (strain DSM 9187 / NBRC 110442 / TA 4): mtlD (C4L8P4; by sequence model)
- Vibrio campbellii (strain ATCC BAA-1116): mtlD (A7MWS7; by sequence model)
- Vibrio cholerae serotype O1 (strain ATCC 39315 / El Tor Inaba N16961): mtlD (Q9KKQ6; by sequence model)
- Vibrio cholerae serotype O1 (strain ATCC 39541 / Classical Ogawa 395 / O395): mtlD (A5F155; by sequence model)
- Vibrio cholerae serotype O1 (strain M66-2): mtlD (C3LWV8; by sequence model)
- Vibrio parahaemolyticus serotype O3:K6 (strain RIMD 2210633): mtlD (Q87SQ3; by sequence model)
- Vibrio vulnificus (strain CMCP6): mtlD (Q8DEF5; by sequence model)
- Vibrio vulnificus (strain YJ016): mtlD (Q7MP60; by sequence model)
- Yersinia enterocolitica serotype O:8 / biotype 1B (strain NCTC 13174 / 8081): mtlD (A1JT46; by sequence model)
- Yersinia pestis: mtlD (Q8Z9X0; by sequence model)
- Yersinia pestis (strain Pestoides F): mtlD (A4TGP0; by sequence model)
- Yersinia pestis bv. Antiqua (strain Angola): mtlD (A9R4F6; by sequence model)
- Yersinia pestis bv. Antiqua (strain Antiqua): mtlD (Q1C3J5; by sequence model)
- Yersinia pestis bv. Antiqua (strain Nepal516): mtlD (Q1CD89; by sequence model)
- Yersinia pseudotuberculosis serotype I (strain IP32953): mtlD (Q663V5; by sequence model)
- Yersinia pseudotuberculosis serotype IB (strain PB1/+): mtlD (B2K7G3; by sequence model)
- Yersinia pseudotuberculosis serotype O:1b (strain IP 31758): mtlD (A7FP92; by sequence model)
- Yersinia pseudotuberculosis serotype O:3 (strain YPIII): mtlD (B1JH11; by sequence model)

Literature: PMID:18983992, PMID:26232554, PMID:28446608, PMID:14367396, PMID:18452897, PMID:31219674, PMID:13295236

Enzyme classification: EC 1.1.1.17, mannitol-1-phosphate 5-dehydrogenase
Gene Ontology function: GO:0008926 mannitol-1-phosphate 5-dehydrogenase activity
Cross-references: EcoCyc MANNPDEHYDROG-RXN; MetaCyc MANNPDEHYDROG-RXN; KEGG R00758
Rhea entry RHEA:19661.
